EC 2.7.8.B13: phosphatidylinositol phosphate synthase (BRENDA)
MetaCyc pathways: archaetidylinositol biosynthesis; phosphatidylinositol biosynthesis I (bacteria)
BRENDA pathways: lipid metabolism

Morii, H.; Ogawa, M.; Fukuda, K.; Taniguchi, H. Ubiquitous distribution of phosphatidylinositol phosphate synthase and archaetidylinositol phosphate synthase in bacteria and archaea, which contain inositol phospholipid (2013), Biochem. Biophys. Res. Commun., 443, 86-90.
Organisms: Corynebacterium glutamicum, Cutibacterium acnes, Mycobacterium tuberculosis variant bovis, Rhodococcus equi, Streptomyces avermitilis
Natural substrates and products: CDP-diacylglycerol + 1L-myo-inositol 1-phosphate -> CMP + 1-phosphatidyl-1D-myo-inositol 3-phosphate (specificity of PIP synthase for lipid substrates) [Corynebacterium glutamicum, Rhodococcus equi, Mycobacterium tuberculosis variant bovis, Cutibacterium acnes, Streptomyces avermitilis]
Substrates and products: CDP-diacylglycerol + 1L-myo-inositol 1-phosphate -> CMP + 1-phosphatidyl-1D-myo-inositol 3-phosphate [Corynebacterium glutamicum, Rhodococcus equi, Mycobacterium tuberculosis variant bovis, Cutibacterium acnes, Streptomyces avermitilis]
Metals and ions: Mg2+ (required) [Corynebacterium glutamicum, Rhodococcus equi, Cutibacterium acnes, Streptomyces avermitilis]
Function: metabolism (in bacteria, an inositol phospholipid biosynthetic pathway uses precursors inositol 1-phosphate and CDP-DAG to form phosphatidylinositol phosphate (PIP) as intermediate by action of the key enzyme PIP synthase. The intermediate is dephosphorylated to synthesize phosphatidylinositol. The biosynthetic pathway is universal in bacteria which contain inositol phospholipid) [Corynebacterium glutamicum, Rhodococcus equi, Mycobacterium tuberculosis variant bovis, Cutibacterium acnes, Streptomyces avermitilis]
Variants: an artificial gene construct for a protein homologous to phosphatidylinositol phosphate synthase of Mycobacterium tuberculosis and archaetidylinositol phosphate synthase of Methanothermobacter thermautotrophicus is cloned in Escherichia coli and introduced into Corynebacterium glutamicum cells. The recombinant cells show afterwards both, phosphatidylinositol phosphate synthase and archaetidylinositol phosphate synthase activities, 175 pmol/h/mg and 174 pmol/h/mg, respectively, but no phosphatidylinositol synthase activity is detected, overview [Corynebacterium glutamicum]; an artificial gene construct for a protein homologous to phosphatidylinositol phosphate synthase of Mycobacterium tuberculosis and archaetidylinositol phosphate synthase of Methanothermobacter thermautotrophicus is cloned in Escherichia coli and introduced into Mycobacterium bovis cells. The recombinant cells show afterwards both, phosphatidylinositol phosphate synthase and archaetidylinositol phosphate synthase activities, 138 pmol/h/mg and 5 pmol/h/mg, respectively, but no phosphatidylinositol synthase activity is detected, overview [Mycobacterium tuberculosis variant bovis]; an artificial gene construct for a protein homologous to phosphatidylinositol phosphate synthase of Mycobacterium tuberculosis and archaetidylinositol phosphate synthase of Methanothermobacter thermautotrophicus is cloned in Escherichia coli and introduced into Propionibacterium acnes cells. The recombinant cells show afterwards both, phosphatidylinositol phosphate synthase and archaetidylinositol phosphate synthase activities, 88 pmol/h/mg and 14 pmol/h/mg, respectively, but no phosphatidylinositol synthase activity is detected, overview [Cutibacterium acnes]; an artificial gene construct for a protein homologous to phosphatidylinositol phosphate synthase of Mycobacterium tuberculosis and archaetidylinositol phosphate synthase of Methanothermobacter thermautotrophicus is cloned in Escherichia coli and introduced into Rhodococcus equi cells. The recombinant cells show afterwards both, phosphatidylinositol phosphate synthase and archaetidylinositol phosphate synthase activities, 124 pmol/h/mg and 33 pmol/h/mg, respectively, but no phosphatidylinositol synthase activity is detected, overview [Rhodococcus equi]; an artificial gene construct for a protein homologous to phosphatidylinositol phosphate synthase of Mycobacterium tuberculosis and archaetidylinositol phosphate synthase of Methanothermobacter thermautotrophicus is cloned in Escherichia coli and introduced into Streptomyces avermitilis cells. The recombinant cells show afterwards both, phosphatidylinositol phosphate synthase and archaetidylinositol phosphate synthase activities, 76 pmol/h/mg and 20 pmol/h/mg, respectively, but no phosphatidylinositol synthase activity is detected, overview [Streptomyces avermitilis]
pH optimum: 8 (assay at) [Corynebacterium glutamicum, Rhodococcus equi, Cutibacterium acnes, Streptomyces avermitilis]
Temperature optimum: 37 °C (assay at) [Corynebacterium glutamicum, Rhodococcus equi, Cutibacterium acnes, Streptomyces avermitilis]
Names used: phosphatidylinositol phosphate synthase [Corynebacterium glutamicum, Rhodococcus equi, Mycobacterium tuberculosis variant bovis, Cutibacterium acnes, Streptomyces avermitilis]; PIP synthase [Corynebacterium glutamicum, Rhodococcus equi, Mycobacterium tuberculosis variant bovis, Cutibacterium acnes, Streptomyces avermitilis]

Morii, H.; Okauchi, T.; Nomiya, H.; Ogawa, M.; Fukuda, K.; Taniguchi, H. Studies of inositol 1-phosphate analogues as inhibitors of the phosphatidylinositol phosphate synthase in mycobacteria (2013), J. Biochem., 153, 257-266.
Organisms: Mycobacterium tuberculosis, Mycolicibacterium smegmatis
Natural substrates and products: CDP-diacylglycerol + 1L-myo-inositol 1-phosphate -> CMP + 1-phosphatidyl-1D-myo-inositol 3-phosphate [Mycolicibacterium smegmatis, Mycobacterium tuberculosis]
Metals and ions: Mg2+ (the enzyme requires Mg2+ or Mn2+) [Mycolicibacterium smegmatis, Mycobacterium tuberculosis]; Mn2+ (the enzyme requires Mg2+ or Mn2+) [Mycolicibacterium smegmatis, Mycobacterium tuberculosis]
Inhibitors (-): (+-)-1-deoxy-1-phosphonomethyl-myo-inositol (Ino-C-P, competitive inhibition, 24% and 76% inhibition at 1 mM and 5 mM, respectively) [Mycobacterium tuberculosis]; (+-)-1-deoxy-1-phosphonomethyl-myo-inositol (leads to growth inhibition) [Mycolicibacterium smegmatis]; (+-)-1-deoxy-1-[(diethoxyphosphinyl)methyl]-myo-inositol (Ino-C-P(OEt)2, 11% and 40% inhibition at 1 mM and 5 mM, respectively) [Mycobacterium tuberculosis]; (+-)-1-deoxy-1-[(diethoxyphosphinyl)methyl]-myo-inositol (Ino-C-P(OEt)2, leads to growth inhibition) [Mycolicibacterium smegmatis]; (+-)-1-O-sulfamoyl-myo-inositol (16% and 45% inhibition at 1 mM and 5 mM, respectively) [Mycobacterium tuberculosis]; 1D-myo-inositol 1-monophosphate (4% and 45% inhibition at 1 mM and 5 mM, respectively) [Mycobacterium tuberculosis]; 1L-1-deoxy-1-carboxymethyl-chiro-inositol (7% and 41% inhibition at 1 mM and 5 mM, respectively) [Mycobacterium tuberculosis]; 1L-1-deoxy-1-carboxymethyl-myo-inositol (7% and 41% inhibition at 1 mM and 5 mM, respectively) [Mycobacterium tuberculosis]; chemical synthesis of four types of inositol 1-phosphate derivatives, all synthesized compounds inhibit PIP synthase activity. The phosphonate analogue of inositol 1-phosphate has the greatest inhibitory effect among the synthesized compounds examined, kinetic analysis. No substrate inhibition by 1L-myo-inositol 1-phosphate [Mycobacterium tuberculosis]; no growth inhibition by (+-)-1-O-sulfamoyl-myo-inositol, 1L-1-deoxy-1-carboxymethyl-myo-inositol, and 1 L-1-deoxy-1-carboxymethyl-chiro-inositol [Mycolicibacterium smegmatis]; myo-inositol 2-monophosphate (10% and 44% inhibition at 1 mM and 5 mM, respectively) [Mycobacterium tuberculosis]
Function: metabolism (distinct pathway for the biosynthesis of phosphatidylinositol in mycobacteria via phosphatidylinositol phosphate (PIP) and phosphatidylinositol phosphate synthase activity) [Mycolicibacterium smegmatis, Mycobacterium tuberculosis]
pH optimum: 8.5 (assay at) [Mycobacterium tuberculosis]
Temperature optimum: 37 °C (assay at) [Mycobacterium tuberculosis]
Application: drug development (the enzyme is a promising target for the development of anti-mycobacterium drugs) [Mycobacterium tuberculosis]
Names used: phosphatidylinositol phosphate synthase [Mycolicibacterium smegmatis, Mycobacterium tuberculosis]; PIP synthase [Mycolicibacterium smegmatis, Mycobacterium tuberculosis]

Morii, H.; Ogawa, M.; Fukuda, K.; Taniguchi, H. Ubiquitous distribution of phosphatidylinositol phosphate synthase and archaetidylinositol phosphate synthase in Bacteria and Archaea, which contain inositol phospholipid (2014), Biochem. Biophys. Res. Commun., 443, 86-90 .
Organisms: Corynebacterium glutamicum, Cutibacterium acnes, Homo sapiens, Rhodococcus equi, Saccharomyces cerevisiae, Streptomyces avermitilis, Saccharolobus solfataricus
Protein: pgsA (Q7LXU6) [Saccharolobus solfataricus]
Substrates and products: CDP-2,3-di-O-phytanyl-sn-glycerol + 1D-myo-inositol 1-phosphate -> archaetidylinositol phosphate + CMP [Saccharolobus solfataricus]
Cofactors: NAD+ (required) [Homo sapiens, Saccharomyces cerevisiae, Corynebacterium glutamicum, Rhodococcus equi, Cutibacterium acnes, Streptomyces avermitilis, Saccharolobus solfataricus]
Names used: PIP synthase [Homo sapiens, Saccharomyces cerevisiae, Corynebacterium glutamicum, Rhodococcus equi, Cutibacterium acnes, Streptomyces avermitilis, Saccharolobus solfataricus]; PIPS [Homo sapiens, Saccharomyces cerevisiae, Corynebacterium glutamicum, Rhodococcus equi, Cutibacterium acnes, Streptomyces avermitilis, Saccharolobus solfataricus]

Grave, K.; Bennett, M.D.; Hoegbom, M. Structure of Mycobacterium tuberculosis phosphatidylinositol phosphate synthase reveals mechanism of substrate binding and metal catalysis (2019), Commun. Biol., 2, 175 .
Organisms: Mycobacterium tuberculosis, Mycobacterium tuberculosis H37Rv
Protein: pgsA1 (P9WPG7) [Mycobacterium tuberculosis, Mycobacterium tuberculosis H37Rv]
Metals and ions: Mg2+ (both Mg2+ and Mn2+ support catalysis. A di-nuclear metal binding site is coordinated by residues D68, D71, D89, and D93 of the conserved sequence motif) [Mycobacterium tuberculosis]; Mn2+ (both Mg2+ and Mn2+ support catalysis. A di-nuclear metal binding site is coordinated by residues D68, D71, D89, and D93 of the conserved sequence motif) [Mycobacterium tuberculosis]
Variants: A90Y (about 25% of wild-type activity) [Mycobacterium tuberculosis]; R137K (about 115% of wild-type activity) [Mycobacterium tuberculosis]; R137Q (about 40% of wild-type activity) [Mycobacterium tuberculosis]; R94K (about 20% of wild-type activity) [Mycobacterium tuberculosis]; R94Q (about 15% of wild-type activity) [Mycobacterium tuberculosis]; Y133E (about 15% of wild-type activity) [Mycobacterium tuberculosis]; Y133F (about 125% of wild-type activity) [Mycobacterium tuberculosis]
Subunits: dimer (crystallization data) [Mycobacterium tuberculosis]
Crystal structure: structures of PgsA1 in absence of substrates (2.9 A), in complex with Mn2+ and citrate (1.9 A), and with the CDP-DAG substrate (1.8 A). The nucleotide moiety of the substrate is bound into a cleft formed by transmembrane helices 1-3, lined by G72, A75, and G85 and exposed to solvent. The long acyl chains of the substrate are disordered [Mycobacterium tuberculosis]

Morii, H.; Nishimura, T.; Takeo, M.; Katayama, C.; Nakai, K. Preparation of 1l-myo-inositol 1-phosphate as a substrate of phosphatidylinositol phosphate synthase (2018), J. Uoeh, 40, 217-224 .
Organisms: Mycobacterium tuberculosis variant bovis
Protein: pgsA1 (A0A0H3MFZ3)
Substrates and products: CDP-diacylglycerol + 1L-myo-inositol 1-phosphate -> CMP + 1-phosphatidyl-1D-myo-inositol 3-phosphate; no substrate: 1d-inositol 1-phosphate
Specific activity: 0.0012 µmol/min/mg (pH 8.0, 37°C)
Application: analysis (synthesis of substrate 1l-myo-inositol 1-phosphate using a solution containing recombinant 1l-myo-inositol 1-phosphate synthase derived from the hyperthermophilic archaeon Aeropyrum pernix)
Names used: PgsA1